OPA1 (Homo sapiens): relations recorded in Comparative Toxicogenomics Database
Gene-to-gene relations here were derived automatically, often by joining two papers through a shared chemical. They need not mean that one gene acts on the other.

OPA1 changes the state of CASP3 [PMID 31705926]; PARP1 [PMID 31705926].
OPA1 has its expression controlled by BMAL1 [PMID 30316844]; DNM1L [PMID 37748667]; DTYMK [PMID 28683400]; FGF2 [PMID 37664457]; PRKN [PMID 31705926].
OPA1 has its state changed by AQP7 [PMID 11972053, 32406909]; AQP9 [PMID 11972053, 19341753, 32406909]; AS3MT [PMID 28537708, 32406909]; CTSL [PMID 23968587, 32406909]; GSTO1 [PMID 16930657, 32406909]; PNP [PMID 12928150, 19248796, 32406909]; SLCO1B1 [PMID 16479312, 32406909].
OPA1 is affected by 1,3-dicyclohexylcarbodiimide [PMID 35505273]; Bardoxolone methyl [PMID 35929395]; Bisphenol B [PMID 34186270]; CCCP [PMID 28940366]; CGP 52608 [PMID 28238834]; Didecyldimethylammonium [PMID 32763356]; Glucose [PMID 33962019]; N(alpha)-methyl-L-tryptophan [PMID 31054353]; N-acetyl-L-cysteine [PMID 37084995]; Polystyrenes [PMID 37084995]; Resveratrol [PMID 18089832, 23557933]; Selenium [PMID 19244175]; XAV939 [PMID 37748667]; acetaldehyde [PMID 35158046]; aconitine [PMID 33945864]; acrolein [PMID 32699268]; aflatoxin B1 [PMID 27153756]; alpha-pinene [PMID 32699268]; aristolochic acid A [PMID 33212167]; arsenite(3-) [PMID 32406909]; benzo[a]pyrene [PMID 27901495]; benzo[a]pyrene diol epoxide I [PMID 26238291]; bisphenol A [PMID 28505145, 31601247, 37567409, 38021376]; bisphenol F [PMID 34186270]; butanal [PMID 26079696].
OPA1 is affected by cadmium atom [PMID 35301059]; cadmium dichloride [PMID 26472689]; cannabidiol [PMID 27714895]; carnosic acid [PMID 31705926]; desferrioxamine B [PMID 33962019]; diafenthiuron [PMID 35505273]; efavirenz [PMID 28940366]; ethanol [PMID 35158046]; fenbendazole [PMID 35569513]; fenofibrate [PMID 32730863]; formaldehyde [PMID 23649840]; fructose [PMID 32730863]; fulvestrant [PMID 31601247]; hexadecanoic acid [PMID 32730863]; hydralazine [PMID 17183730]; hydrogen peroxide [PMID 30316844]; ivermectin [PMID 32959892]; melatonin [PMID 33962019]; methyl methanesulfonate [PMID 23649840]; oligomycin [PMID 35505273]; oxidopamine [PMID 31705926]; ozone [PMID 32699268]; paracetamol [PMID 21420995, 22230336, 25704631]; piroxicam [PMID 21858171]; polyphenol [PMID 30316844].
OPA1 is affected by rotenone [PMID 21223980, 35505273, 35544339]; silibinin [PMID 35158046]; testosterone [PMID 33359661]; thapsigargin [PMID 28940366]; valproic acid [PMID 17183730, 23179753, 25979313]; volatile organic compound [PMID 32699268].
OPA1 is in a complex with G3BP1; RORA.